Organism: Homo sapiens
Source: HGNC, mainclass

Members (10):
- CGA, CGB1, CGB2, CGB7, CGB8, FSHB, GPHA2, GPHB5, LHB, TSHB

Category: Glycoprotein hormone subunits